Repurposing non-oncology small-molecule drugs to improve cancer therapy: Current situation and future directions
Repurposing non-oncology small-molecule drugs to improve cancer therapy: Current situation and future directions. Leilei Fu, et al. Acta Pharm Sin B. 2022 Feb;12(2):532-557. PMC8897051, F2

The relevant signaling pathways of repurposing drugs in cancer therapy. The first one is JAK/STAT3 pathway for chloroquine, artemisinin, daraprim, benztropine and auranofin; RAS/RAF/ERK pathway for Digoxin, simvastatin, mevastatin, fluvastatin, nelfinavir, mebendazole, niclosamide; PI3K/AKT/mTOR pathway for prazosin, chloroquine, artemisinin, itraconazole, AM404, albendazole, ritonavir; and WNT/β-catenin pathways for asprine, benztropine, mebendazole, niclosamide.

Automatic matches of the figure's words to Homo sapiens gene names (unchecked): STAT3, MTOR, MDM2, CTNNB1
